MNXR194444: reaction in the MetaNetX namespace

Reaction: 2',3',3'-c-tri-AMP (MNXM1119520) + 3 diphosphate (MNXM11) = 3 ATP (MNXM3)
Mass and charge balanced.
Compounds:
- 2',3',3'-c-tri-AMP (MNXM1119520; chebi:156512), C30H33N15O18P3, charge -3, SMILES NC1=NC=NC2=C1N=CN2[C@@H]1O[C@@H]2COP(=O)([O-])O[C@@H]3[C@H](O)[C@@H](COP(=O)([O-])O[C@H]4[C@@H](O)[C@H](N5C=NC6=C5N=CN=C6N)O[C@@H]4COP(=O)([O-])O[C@H]2[C@H]1O)O[C@H]3N1C=NC2=C1N=CN=C2N
- diphosphate (MNXM11; chebi:33019), HO7P2, charge -3, SMILES [H]OP(=O)([O-])OP(=O)([O-])[O-]
- ATP (MNXM3; chebi:30616), C10H12N5O13P3, charge -4, SMILES NC1=NC=NC2=C1N=CN2[C@@H]1O[C@H](COP(=O)([O-])OP(=O)([O-])OP(=O)([O-])[O-])[C@@H](O)[C@H]1O

The same reaction in each source database:
- Rhea 65488: 3 ATP = 2',3',3'-c-tri-AMP + 3 diphosphate
